# DLG5
Organism: Homo sapiens
Identifier: Q8TDM6
Protein name: MAGUK scaffold protein DLG5

Regulation collected from pathway and interaction resources:
1. Signalling regulators without a cited paper, each acts on DLG5: CDKL5 [PhosphoSite]; MAPK1 [iPTMnet]
2. ESR1 (Estrogen receptor) regulates transcription of DLG5 [HTRIdb, JASPAR, PAZAR, DoRothEA confidence C; PMID 18414489]
3. hsa-miR-192-5p targets the mRNA of DLG5 [miRTarBase; PMID 19074876]
4. Small molecules without a cited paper, each acts on DLG5: 3385, 60953 [CancerDrugsDB]
5. Phosphorylation at Ser1115 by CDKL5 [PhosphoSite]
6. Binding partners, no direction known: BTBD10 [HPRD, SPIKE; PMID 16169070, 17145710]; CD81 [HPRD, SPIKE; PMID 16169070]; DLST [HPRD, SPIKE; PMID 16169070]; PFN1 [HPRD, SPIKE; PMID 16169070]; SORBS3 [DOMINO, HINT, HPRD, IntAct, Lit-BM-17, SPIKE; PMID 12657639, 33961781]; TERF1 [HPRD, SPIKE; PMID 16169070]

Intercellular roles and location: adherens junction, intracellular, plasma membrane